# ERF1-ERF3 translation release factor complex, GSPT1 variant
Organism: Homo sapiens
Complex Portal accession: CPX-2721
Also called: ERF1-ERF3A complex
Assembly: Heterodimer

Required for the termination of protein synthesis which occurs when one of three stop codons (UAA, UAG or UGA) enters the ribosomal A site.ETF1 stimulates GTP binding to GSPT1, inducing the GTPase activity of GSPT1 that couples codon recognition and ETF1 peptidyl-tRNA hydrolysis to ensure rapid and efficient peptide release from the ribosome.

Properties: ETF1 interacts with GSPT1 exclusively via their C-terminal domains. The interaction of the middle domain (M) of ETF1 with the GTP-binding domain of GSPT1 stabilizes the switch regions of GSPT1, which are disordered in free eRF3 therefore enabling them to bind gamma-phosphate and Mg2+. Molecular weight = 90kDa.

Gene Ontology: cytoplasm (GO:0005737); translational termination (GO:0006415); GTPase activity (GO:0003924); translation release factor complex (GO:0018444); translation release factor activity (GO:0003747)

Components:
- GTP(4-) (CHEBI:37565), 1 copy
- GSPT1 (Eukaryotic peptide chain release factor GTP-binding subunit ERF3A, UniProt P15170), 1 copy
- ETF1 (Eukaryotic peptide chain release factor subunit 1, UniProt P62495), 1 copy

EC: 3.6.5
Rhea reactions: RHEA:19669
Reactome: R-HSA-6800132
PDB structures: 3e1y, 3j5y
EMDB maps: EMD-5801
Evidence: physical interaction evidence used in manual assertion (ECO:0000353); intact:EBI-7801220
References: PMID 24335085, PMID 19417105, PMID 19906736